Contributing factors to suicidal behavior etiology
Role of Inflammation in Suicide: From Mechanisms to Treatment. Lena Brundin, et al. Neuropsychopharmacology. 2017 Jan;42(1):271-283. PMC5143480, F1

Contributing factors to suicidal behavior etiology. Genetic factors can predispose individuals to behavioral traits that predispose them to exhibit suicidal behavior. Proximal factors with an underlying immune component can induce a sustained immune response, which, then, is known to modulate a variety of downstream effectors including modifying monoamine metabolism, increasing tryptophan metabolism via the kynurenine pathway, and dysregulating the hypothalamic–pituitary axis. KYN, kynurenine; KYNA, kynurenic acid; MS, multiple sclerosis; NE, norepinephrine; QUIN, quinolinic acid; SLE, systemic lupus erythematosus; 5-HT, serotonin.
